zonisamide
Type: synthetic organic, approved drug

Targets:
1. carbonic anhydrase 1 [CA1] (inhibitor, inhibition; pKi 7.2; human; PMID 23965175)
2. carbonic anhydrase 12 [CA12] (inhibitor, inhibition; pKi 5.0; human; PMID 23965175)
3. carbonic anhydrase 7 [CA7] (inhibitor, inhibition; pKi 6.9; human; PMID 23965175)